Lipopolysaccharides (part 44 of 46)
Homo sapiens, Comparative Toxicogenomics Database, MeSH D008070

- oxybutynin inhibits the reaction [[Lipopolysaccharides results in increased nitric oxide metabolic process] which results in increased abundance of Nitric Oxide], in Urinary Bladder, Epithelial Cells, Cell Line, Tumor (PMID 38009396)
- AM 251 inhibits the reaction [Cannabidiol inhibits the reaction [Lipopolysaccharides results in increased NLRP3 inflammasome complex]], in Mouth, Keratinocytes (PMID 34269108)
- Cannabidiol inhibits the reaction [Lipopolysaccharides results in increased NLRP3 inflammasome complex], in Mouth, Keratinocytes (PMID 34269108)
- Cannabidiol inhibits the reaction [[Lipopolysaccharides results in increased NLRP3 inflammasome complex] which results in increased pyroptosis], in Mouth, Keratinocytes (PMID 34269108)
- Cannabidiol inhibits the reaction [[Lipopolysaccharides results in increased NLRP3 inflammasome complex] which results in increased pyroptosis], in Bone Marrow, Macrophages (PMID 34269108)
- Lipopolysaccharides results in increased NLRP3 inflammasome complex, in Mouth, Keratinocytes (PMID 34269108)
- [Lipopolysaccharides results in increased NLRP3 inflammasome complex] which results in increased pyroptosis, in Mouth, Keratinocytes (PMID 34269108)
- EIF2AK2 protein affects the reaction [[TNFSF11 protein results in increased susceptibility to Lipopolysaccharides] which results in increased osteoclast differentiation], in RAW 264.7 Cells (PMID 27718290)
- GW 506033X inhibits the reaction [[TNFSF11 protein results in increased susceptibility to Lipopolysaccharides] which results in increased osteoclast differentiation], in Bone Marrow, Macrophages, Cells, Cultured (PMID 27718290)
- GW 506033X inhibits the reaction [[TNFSF11 protein results in increased susceptibility to Lipopolysaccharides] which results in increased osteoclast differentiation], in RAW 264.7 Cells (PMID 27718290)
- [TNFSF11 protein results in increased susceptibility to Lipopolysaccharides] which results in increased osteoclast differentiation, in Bone Marrow, Macrophages, Cells, Cultured (PMID 27718290)
- [TNFSF11 protein results in increased susceptibility to Lipopolysaccharides] which results in increased osteoclast differentiation, in RAW 264.7 Cells (PMID 27718290)
- [[Lipopolysaccharides co-treated with Adenosine Triphosphate] results in increased pyroptosis] which affects plasma membrane organization, in Nasopharynx, Cell Line, Tumor, Cell Membrane (PMID 31993881)
- Lipopolysaccharides results in increased positive regulation of angiogenesis, in Human Umbilical Vein Endothelial Cells (PMID 24863965)
- MIR146A affects the reaction [Lipopolysaccharides results in increased positive regulation of angiogenesis], in Human Umbilical Vein Endothelial Cells (PMID 24863965)
- 2-acetoxy-5-(2-4-(trifluoromethyl)phenethylamino)benzoic acid inhibits the reaction [Lipopolysaccharides results in increased positive regulation of apoptotic DNA fragmentation], in Pancreatic Ducts, Epithelial Cells, Cell Line, Tumor (PMID 22575522)
- Lipopolysaccharides results in increased positive regulation of apoptotic DNA fragmentation, in Pancreatic Ducts, Epithelial Cells, Cell Line, Tumor (PMID 22575522)
- Apigenin inhibits the reaction [Lipopolysaccharides results in increased positive regulation of apoptotic process], in Mast Cells, Cell Line, Tumor (PMID 36350155)
- euxanthone inhibits the reaction [Lipopolysaccharides results in increased positive regulation of apoptotic process], in Epithelial Cells (PMID 34655103)
- ginsenoside Rg1 inhibits the reaction [Lipopolysaccharides results in increased positive regulation of apoptotic process], in Lung, A549 Cells (PMID 30918470)
- HIPK1 protein inhibits the reaction [MIR335 mRNA inhibits the reaction [Lipopolysaccharides results in increased positive regulation of apoptotic process]], in Kidney Tubules, Proximal, Cell Line, Transformed (PMID 36052886)
- [IFNG protein co-treated with Lipopolysaccharides] results in increased positive regulation of apoptotic process, in A549 Cells (PMID 36277599)
- Lipopolysaccharides results in increased positive regulation of apoptotic process, in Retinal Pigment Epithelium, Cell Line (PMID 25451566)
- Lipopolysaccharides results in increased positive regulation of apoptotic process, in Lung, A549 Cells (PMID 30918470)
- Lipopolysaccharides results in increased positive regulation of apoptotic process, in Gastric Mucosa, Cell Line, Transformed (PMID 35331853)
- Lipopolysaccharides results in increased positive regulation of apoptotic process, in Mast Cells, Cell Line, Tumor (PMID 36350155)
- Lipopolysaccharides results in increased positive regulation of apoptotic process, in Kidney Tubules, Proximal, Cell Line, Transformed (PMID 36052886)
- Lipopolysaccharides results in increased positive regulation of apoptotic process, in Epithelial Cells (PMID 34655103)
- Lipopolysaccharides results in increased positive regulation of apoptotic process, in Kidney, Kidney Tubules, Proximal, Cells, Cultured (PMID 38433477)
- MIR335 mRNA inhibits the reaction [Lipopolysaccharides results in increased positive regulation of apoptotic process], in Kidney Tubules, Proximal, Cell Line, Transformed (PMID 36052886)
- NLRP3 protein inhibits the reaction [PRKAA1 protein inhibits the reaction [Lipopolysaccharides results in increased positive regulation of apoptotic process]], in Gastric Mucosa, Cell Line, Transformed (PMID 35331853)
- NLRP3 protein promotes the reaction [Lipopolysaccharides results in increased positive regulation of apoptotic process], in Gastric Mucosa, Cell Line, Transformed (PMID 35331853)
- NORAD inhibits the reaction [Lipopolysaccharides results in increased positive regulation of apoptotic process], in Kidney, Kidney Tubules, Proximal, Cells, Cultured (PMID 38433477)
- PRKAA1 protein inhibits the reaction [Lipopolysaccharides results in increased positive regulation of apoptotic process], in Gastric Mucosa, Cell Line, Transformed (PMID 35331853)
- PRKAA1 protein promotes the reaction [puerarin inhibits the reaction [Lipopolysaccharides results in increased positive regulation of apoptotic process]], in Gastric Mucosa, Cell Line, Transformed (PMID 35331853)
- puerarin inhibits the reaction [Lipopolysaccharides results in increased positive regulation of apoptotic process], in Gastric Mucosa, Cell Line, Transformed (PMID 35331853)
- SIRT1 protein promotes the reaction [puerarin inhibits the reaction [Lipopolysaccharides results in increased positive regulation of apoptotic process]], in Gastric Mucosa, Cell Line, Transformed (PMID 35331853)
- sorbinil inhibits the reaction [Lipopolysaccharides results in increased positive regulation of apoptotic process], in Retinal Pigment Epithelium, Cell Line (PMID 25451566)
- TLR4 protein inhibits the reaction [Apigenin inhibits the reaction [Lipopolysaccharides results in increased positive regulation of apoptotic process]], in Mast Cells, Cell Line, Tumor (PMID 36350155)
- ZNF644 mRNA alternative form inhibits the reaction [MIR335 mRNA inhibits the reaction [Lipopolysaccharides results in increased positive regulation of apoptotic process]], in Kidney Tubules, Proximal, Cell Line, Transformed (PMID 36052886)
- ZNF644 mRNA alternative form promotes the reaction [Lipopolysaccharides results in increased positive regulation of apoptotic process], in Kidney Tubules, Proximal, Cell Line, Transformed (PMID 36052886)
- Glycine inhibits the reaction [[Cadmium Chloride co-treated with Lipopolysaccharides] results in increased positive regulation of cell death], in Human Umbilical Vein Endothelial Cells (PMID 26809137)
- [Lipopolysaccharides co-treated with Nicotine] affects positive regulation of cell death, in Gingiva, Fibroblasts, Cell Line (PMID 23199342)
- Lipopolysaccharides results in increased positive regulation of cell death, in Fetus, Astrocytes, Cell Line (PMID 30501627)
- Resveratrol inhibits the reaction [[Lipopolysaccharides co-treated with Nicotine] affects positive regulation of cell death], in Gingiva, Fibroblasts, Cell Line (PMID 23199342)
- SIRT1 protein inhibits the reaction [[Lipopolysaccharides co-treated with Nicotine] affects positive regulation of cell death], in Gingiva, Fibroblasts, Cell Line (PMID 23199342)
- AH 23848 inhibits the reaction [Lipopolysaccharides results in increased positive regulation of cell migration], in HCT116 Cells (PMID 30269738)
- cordycepin inhibits the reaction [Lipopolysaccharides results in increased positive regulation of cell migration], in HCT116 Cells (PMID 30269738)
- Lipopolysaccharides results in increased positive regulation of cell migration, in Human Umbilical Vein Endothelial Cells (PMID 24863965)
- Lipopolysaccharides results in increased positive regulation of cell migration, in HCT116 Cells (PMID 30269738)
- MIR146A affects the reaction [Lipopolysaccharides results in increased positive regulation of cell migration], in Human Umbilical Vein Endothelial Cells (PMID 24863965)
- [N-(2-(4-bromocinnamylamino)ethyl)-5-isoquinolinesulfonamide co-treated with cordycepin] inhibits the reaction [Lipopolysaccharides results in increased positive regulation of cell migration], in HCT116 Cells (PMID 30269738)
- bisphenol A inhibits the reaction [Lipopolysaccharides results in increased positive regulation of cell population proliferation], in Precursor Cells, B-Lymphoid, Cell Line, Tumor (PMID 32023790)
- bisphenol F inhibits the reaction [Lipopolysaccharides results in increased positive regulation of cell population proliferation], in Precursor Cells, B-Lymphoid, Cell Line, Tumor (PMID 32023790)
- bisphenol S inhibits the reaction [Lipopolysaccharides results in increased positive regulation of cell population proliferation], in Precursor Cells, B-Lymphoid, Cell Line, Tumor (PMID 32023790)
- dimethyl 4-phthalate inhibits the reaction [Lipopolysaccharides results in increased positive regulation of cell population proliferation], in Precursor Cells, B-Lymphoid, Cell Line, Tumor (PMID 32023790)
- euxanthone inhibits the reaction [Lipopolysaccharides results in decreased positive regulation of cell population proliferation], in Epithelial Cells (PMID 34655103)
- Lipopolysaccharides promotes the reaction [Coal Tar results in increased positive regulation of cell population proliferation], in Lung, Epithelial Cells, Cell Line (PMID 30698909)
- Lipopolysaccharides results in decreased positive regulation of cell population proliferation, in Human Umbilical Vein Endothelial Cells (PMID 29128401)
- Lipopolysaccharides results in decreased positive regulation of cell population proliferation, in Epithelial Cells (PMID 34655103)
- Lipopolysaccharides results in increased positive regulation of cell population proliferation, in Microvessels, Endothelial Cells, Cell Line, Transformed (PMID 24431307)
- Lipopolysaccharides results in increased positive regulation of cell population proliferation, in Precursor Cells, B-Lymphoid, Cell Line, Tumor (PMID 32023790)
- sodium bisulfide inhibits the reaction [Lipopolysaccharides results in decreased positive regulation of cell population proliferation], in Human Umbilical Vein Endothelial Cells (PMID 29128401)
- valdecoxib inhibits the reaction [Lipopolysaccharides results in increased positive regulation of cell population proliferation], in Microvessels, Endothelial Cells, Cell Line, Transformed (PMID 24431307)
- Lipopolysaccharides affects positive regulation of cell volume, in Granulocytes, Cells, Cultured (PMID 24028651)
- Mercaptoethanol inhibits the reaction [[Mercury results in decreased activity of AQP1 protein] inhibits the reaction [Lipopolysaccharides affects positive regulation of cell volume]], in Granulocytes, Cells, Cultured (PMID 24028651)
- [Mercury results in decreased activity of AQP1 protein] inhibits the reaction [Lipopolysaccharides affects positive regulation of cell volume], in Granulocytes, Cells, Cultured (PMID 24028651)
- 2,5-dimethyl-4-benzoquinone inhibits the reaction [Lipopolysaccharides results in increased positive regulation of collagen biosynthetic process], in Hepatic Stellate Cells, Cell Line, Transformed (PMID 31935363)
- 2-tert-butyl-4-quinone inhibits the reaction [Lipopolysaccharides results in increased positive regulation of collagen biosynthetic process], in Hepatic Stellate Cells, Cell Line, Transformed (PMID 31935363)
- Lipopolysaccharides results in increased positive regulation of collagen biosynthetic process, in Hepatic Stellate Cells, Cell Line, Transformed (PMID 31935363)
- phenylbenzoquinone inhibits the reaction [Lipopolysaccharides results in increased positive regulation of collagen biosynthetic process], in Hepatic Stellate Cells, Cell Line, Transformed (PMID 31935363)
- thymoquinone inhibits the reaction [Lipopolysaccharides results in increased positive regulation of collagen biosynthetic process], in Hepatic Stellate Cells, Cell Line, Transformed (PMID 31935363)
- Chloroquine inhibits the reaction [[[Lipopolysaccharides results in increased positive regulation of cytokine production involved in inflammatory response] which results in increased positive regulation of tumor necrosis factor production] which results in increased secretion of TNF protein], in Leukocytes, Mononuclear (PMID 9002011)
- dimethylacetamide inhibits the reaction [Lipopolysaccharides results in increased positive regulation of cytokine production involved in inflammatory response], in Placenta, Cells, Cultured (PMID 27782292)
- Hydroxychloroquine inhibits the reaction [[[Lipopolysaccharides results in increased positive regulation of cytokine production involved in inflammatory response] which results in increased positive regulation of tumor necrosis factor production] which results in increased secretion of TNF protein], in Leukocytes, Mononuclear (PMID 9002011)
- Lipopolysaccharides results in increased positive regulation of cytokine production involved in inflammatory response, in A549 Cells (PMID 30290203)
- Lipopolysaccharides results in increased positive regulation of cytokine production involved in inflammatory response, in Monocytes (PMID 36850003)
- Lipopolysaccharides results in increased positive regulation of cytokine production involved in inflammatory response, in Placenta, Cells, Cultured (PMID 27782292)
- [Lipopolysaccharides results in increased positive regulation of cytokine production involved in inflammatory response] which results in increased expression of CXCL8 mRNA, in A549 Cells (PMID 30290203)
- [Lipopolysaccharides results in increased positive regulation of cytokine production involved in inflammatory response] which results in increased expression of CXCL8 protein, in A549 Cells (PMID 30290203)
- [Lipopolysaccharides results in increased positive regulation of cytokine production involved in inflammatory response] which results in increased expression of TNF mRNA, in A549 Cells, Monocytes (PMID 30290203)
- [Lipopolysaccharides results in increased positive regulation of cytokine production involved in inflammatory response] which results in increased expression of TNF protein, in A549 Cells, Monocytes (PMID 30290203)
- [[Lipopolysaccharides results in increased positive regulation of cytokine production involved in inflammatory response] which results in increased positive regulation of tumor necrosis factor production] which results in increased secretion of TNF protein, in Leukocytes, Mononuclear (PMID 9002011)
- TGFBR2 protein affects the reaction [Uric Acid promotes the reaction [Lipopolysaccharides results in increased positive regulation of cytokine production involved in inflammatory response]], in Monocytes (PMID 36850003)
- Uric Acid promotes the reaction [Lipopolysaccharides results in increased positive regulation of cytokine production involved in inflammatory response], in Monocytes (PMID 36850003)
- 3,4-dihydro-5-(4-(1-piperidinyl)butoxy)-1(2H)-isoquinolinone inhibits the reaction [[Lipopolysaccharides co-treated with IFNG protein] results in increased positive regulation of cytolysis], in Microglia, Cell Line, Tumor (PMID 23011206)
- Carnosine inhibits the reaction [[Lipopolysaccharides co-treated with IFNG protein] results in increased positive regulation of cytolysis], in Microglia, Cell Line, Tumor (PMID 23011206)
- [Lipopolysaccharides co-treated with IFNG protein] results in increased positive regulation of cytolysis, in Microglia, Cell Line, Tumor (PMID 23011206)
- Lipopolysaccharides results in increased positive regulation of cytolysis, in Dental Pulp, Cells, Cultured (PMID 32017913)
- Lipopolysaccharides results in increased positive regulation of cytolysis, in Lung, Microvessels, Endothelial Cells, Cells, Cultured (PMID 33930521)
- Lipopolysaccharides results in increased positive regulation of cytolysis, in Gastric Mucosa, Cell Line, Transformed (PMID 35331853)
- NLRP3 protein inhibits the reaction [PRKAA1 protein inhibits the reaction [Lipopolysaccharides results in increased positive regulation of cytolysis]], in Gastric Mucosa, Cell Line, Transformed (PMID 35331853)
- NLRP3 protein promotes the reaction [Lipopolysaccharides results in increased positive regulation of cytolysis], in Gastric Mucosa, Cell Line, Transformed (PMID 35331853)
- N-(oxo-5,6-dihydrophenanthridin-2-yl)-N,N-dimethylacetamide hydrochloride inhibits the reaction [[Lipopolysaccharides co-treated with IFNG protein] results in increased positive regulation of cytolysis], in Microglia, Cell Line, Tumor (PMID 23011206)
- omega-N-Methylarginine inhibits the reaction [[Lipopolysaccharides co-treated with IFNG protein] results in increased positive regulation of cytolysis], in Microglia, Cell Line, Tumor (PMID 23011206)
- PRKAA1 protein inhibits the reaction [Lipopolysaccharides results in increased positive regulation of cytolysis], in Gastric Mucosa, Cell Line, Transformed (PMID 35331853)
- PRKAA1 protein promotes the reaction [puerarin inhibits the reaction [Lipopolysaccharides results in increased positive regulation of cytolysis]], in Gastric Mucosa, Cell Line, Transformed (PMID 35331853)
- SIRT1 protein promotes the reaction [puerarin inhibits the reaction [Lipopolysaccharides results in increased positive regulation of cytolysis]], in Gastric Mucosa, Cell Line, Transformed (PMID 35331853)
- SMIM20 protein modified form inhibits the reaction [Lipopolysaccharides results in increased positive regulation of cytolysis], in Dental Pulp, Cells, Cultured (PMID 32017913)
- Trehalose inhibits the reaction [[Lipopolysaccharides co-treated with IFNG protein] results in increased positive regulation of cytolysis], in Microglia, Cell Line, Tumor (PMID 23011206)
- USP18 protein inhibits the reaction [Lipopolysaccharides results in increased positive regulation of cytolysis], in Lung, Microvessels, Endothelial Cells, Cells, Cultured (PMID 33930521)
- Lipopolysaccharides results in increased positive regulation of ERK1 and ERK2 cascade, in Leukocytes, Mononuclear (PMID 28003376)
- Lipopolysaccharides results in increased positive regulation of ERK1 and ERK2 cascade, in Bronchi, Epithelial Cells, Cells, Cultured (PMID 29925859)
- Protein Kinase Inhibitors inhibits the reaction [Lipopolysaccharides results in increased positive regulation of ERK1 and ERK2 cascade], in Leukocytes, Mononuclear (PMID 28003376)
- Lipopolysaccharides results in increased positive regulation of ferroptosis, in Hep G2 Cells (PMID 36135333)
- 2-cyano-3,12-dioxooleana-1,9(11)-dien-28-oic acid ethyl amide inhibits the reaction [Lipopolysaccharides results in increased positive regulation of hepatic stellate cell activation], in Liver, Hepatic Stellate Cells, Cell Line (PMID 26443840)
- Lipopolysaccharides results in increased positive regulation of hepatic stellate cell activation, in Liver, Hepatic Stellate Cells, Cell Line (PMID 26443840)
- Lipopolysaccharides results in increased positive regulation of I-kappaB phosphorylation, in Leukocytes, Mononuclear (PMID 28003376)
- Protein Kinase Inhibitors inhibits the reaction [Lipopolysaccharides results in increased positive regulation of I-kappaB phosphorylation], in Leukocytes, Mononuclear (PMID 28003376)
- alisol B 23-acetate inhibits the reaction [Lipopolysaccharides results in increased positive regulation of inflammatory response], in Caco-2 Cells (PMID 35774596)
- euxanthone inhibits the reaction [Lipopolysaccharides results in increased positive regulation of inflammatory response], in Epithelial Cells (PMID 34655103)
- Lipopolysaccharides results in increased positive regulation of inflammatory response, in Human Umbilical Vein Endothelial Cells (PMID 29128401)
- Lipopolysaccharides results in increased positive regulation of inflammatory response, in THP-1 Cells, Macrophages (PMID 35811015)
- Lipopolysaccharides results in increased positive regulation of inflammatory response, in Epithelial Cells (PMID 34655103)
- Lipopolysaccharides results in increased positive regulation of inflammatory response, in Caco-2 Cells (PMID 35774596)
- S-(1,2-dichlorovinyl)cysteine affects the reaction [Lipopolysaccharides results in increased positive regulation of inflammatory response], in THP-1 Cells, Macrophages (PMID 35811015)
- bardoxolone methyl inhibits the reaction [Lipopolysaccharides results in increased positive regulation of interleukin-10 production], in Macrophages (PMID 26918785)
- Lipopolysaccharides results in increased positive regulation of interleukin-10 production, in Macrophages (PMID 26918785)
- [Lipopolysaccharides co-treated with IFNG protein] results in increased positive regulation of interleukin-12 production, in Cell Line, Tumor (PMID 15663903)
- triptolide inhibits the reaction [[Lipopolysaccharides co-treated with IFNG protein] results in increased positive regulation of interleukin-12 production], in Cell Line, Tumor (PMID 15663903)
- [Lipopolysaccharides co-treated with Adenosine Triphosphate] affects positive regulation of interleukin-18 production, in Macrophages, Cell Line (PMID 24149798)
- Resveratrol promotes the reaction [[Lipopolysaccharides co-treated with Adenosine Triphosphate] affects positive regulation of interleukin-18 production], in Macrophages, Cell Line (PMID 24149798)
- [Aluminum Oxide co-treated with Lipopolysaccharides] results in increased positive regulation of interleukin-1 beta production, in Blood, Monocytes (PMID 25216247)
- [[Aluminum Oxide co-treated with Nanotubes, Carbon] co-treated with Lipopolysaccharides] results in increased positive regulation of interleukin-1 beta production, in Blood, Monocytes (PMID 25216247)
- [Aluminum Oxide co-treated with Nanotubes, Carbon] promotes the reaction [Lipopolysaccharides results in increased positive regulation of interleukin-1 beta production], in Blood, Monocytes (PMID 25216247)
- Aluminum Oxide inhibits the reaction [Lipopolysaccharides results in increased positive regulation of interleukin-1 beta production], in Blood, Monocytes (PMID 25216247)
- [Lipopolysaccharides co-treated with Adenosine Triphosphate] affects positive regulation of interleukin-1 beta production, in Macrophages, Cell Line (PMID 24149798)
- [Lipopolysaccharides co-treated with Nicotine] affects positive regulation of interleukin-1 beta production, in Gingiva, Fibroblasts, Cell Line (PMID 23199342)
- Lipopolysaccharides results in increased positive regulation of interleukin-1 beta production, in Blood, Monocytes (PMID 25216247)
- [Nanotubes, Carbon co-treated with Lipopolysaccharides] results in increased positive regulation of interleukin-1 beta production, in Blood, Monocytes (PMID 25216247)
- Resveratrol inhibits the reaction [[Lipopolysaccharides co-treated with Adenosine Triphosphate] affects positive regulation of interleukin-1 beta production], in Macrophages, Cell Line (PMID 24149798)
- Resveratrol inhibits the reaction [[Lipopolysaccharides co-treated with Nicotine] affects positive regulation of interleukin-1 beta production], in Gingiva, Fibroblasts, Cell Line (PMID 23199342)
- Resveratrol promotes the reaction [[Lipopolysaccharides co-treated with Adenosine Triphosphate] affects positive regulation of interleukin-1 beta production], in Macrophages, Cell Line (PMID 24149798)
- SIRT1 protein inhibits the reaction [[Lipopolysaccharides co-treated with Nicotine] affects positive regulation of interleukin-1 beta production], in Gingiva, Fibroblasts, Cell Line (PMID 23199342)
- [Soot co-treated with Lipopolysaccharides] results in increased positive regulation of interleukin-1 beta production, in Blood, Monocytes (PMID 25216247)
- Soot inhibits the reaction [Lipopolysaccharides results in increased positive regulation of interleukin-1 beta production], in Blood, Monocytes (PMID 25216247)
- bardoxolone methyl promotes the reaction [Lipopolysaccharides results in increased positive regulation of interleukin-6 production], in Macrophages (PMID 26918785)
- Lipopolysaccharides results in increased positive regulation of interleukin-6 production, in Macrophages (PMID 26918785)
- 3,5-bis(2-fluorobenzylidene)piperidin-4-one inhibits the reaction [Lipopolysaccharides affects positive regulation of interleukin-8 production], in Granulocytes, Cells, Cultured (PMID 24028651)
- Lipopolysaccharides affects positive regulation of interleukin-8 production, in Granulocytes, Cells, Cultured (PMID 24028651)
- 3-aminopyridine-2-carboxaldehyde thiosemicarbazone promotes the reaction [[[Lipopolysaccharides co-treated with IFNG protein] results in increased positive regulation of macrophage activation] which results in increased activity of RELA protein], in THP-1 Cells (PMID 39725263)
- alternariol inhibits the reaction [[[Lipopolysaccharides co-treated with IFNG protein] results in increased positive regulation of macrophage activation] which results in increased activity of RELA protein], in THP-1 Cells (PMID 39725263)
- deoxynivalenol promotes the reaction [[[Lipopolysaccharides co-treated with IFNG protein] results in increased positive regulation of macrophage activation] which results in increased activity of RELA protein], in THP-1 Cells (PMID 39725263)
- [IFNG protein co-treated with Lipopolysaccharides] results in increased positive regulation of macrophage activation, in Macrophages, THP-1 Cells (PMID 34673087)
- [Lipopolysaccharides co-treated with IFNG protein] results in increased positive regulation of macrophage activation, in THP-1 Cells (PMID 39725263)
- [[Lipopolysaccharides co-treated with IFNG protein] results in increased positive regulation of macrophage activation] which results in increased activity of RELA protein, in THP-1 Cells (PMID 39725263)
- Oxaliplatin promotes the reaction [[[Lipopolysaccharides co-treated with IFNG protein] results in increased positive regulation of macrophage activation] which results in increased activity of RELA protein], in THP-1 Cells (PMID 39725263)
- Lipopolysaccharides affects positive regulation of macrophage derived foam cell differentiation, in Macrophages, Cell Line (PMID 24584901)
- Resveratrol inhibits the reaction [Lipopolysaccharides affects positive regulation of macrophage derived foam cell differentiation], in Macrophages, Cell Line (PMID 24584901)
- CBR1 protein modified form inhibits the reaction [Lipopolysaccharides results in decreased positive regulation of mitochondrial membrane potential], in Macrophages, Cell Line (PMID 25818598)
- bisphenol A inhibits the reaction [Lipopolysaccharides results in increased positive regulation of mitotic cell cycle], in Precursor Cells, B-Lymphoid, Cell Line, Tumor (PMID 32023790)
- bisphenol F inhibits the reaction [Lipopolysaccharides results in increased positive regulation of mitotic cell cycle], in Precursor Cells, B-Lymphoid, Cell Line, Tumor (PMID 32023790)
- bisphenol S inhibits the reaction [Lipopolysaccharides results in increased positive regulation of mitotic cell cycle], in Precursor Cells, B-Lymphoid, Cell Line, Tumor (PMID 32023790)
- dimethyl 4-phthalate inhibits the reaction [Lipopolysaccharides results in increased positive regulation of mitotic cell cycle], in Precursor Cells, B-Lymphoid, Cell Line, Tumor (PMID 32023790)
- Lipopolysaccharides results in increased positive regulation of mitotic cell cycle, in Precursor Cells, B-Lymphoid, Cell Line, Tumor (PMID 32023790)
- alpha-cyano-(3,4-dihydroxy)-N-benzylcinnamide inhibits the reaction [Nicotine inhibits the reaction [Lipopolysaccharides results in increased positive regulation of NF-kappaB transcription factor activity]], in Neural Stem Cells, Cell Line, Tumor (PMID 20943775)
- biochanin A inhibits the reaction [Lipopolysaccharides results in increased positive regulation of NF-kappaB transcription factor activity], in Jurkat Cells (PMID 22387535)
- [CHRNA4 protein binds to CHRNB2 protein] promotes the reaction [Nicotine inhibits the reaction [Lipopolysaccharides results in increased positive regulation of NF-kappaB transcription factor activity]], in Neural Stem Cells, Cell Line, Tumor (PMID 20943775)
- Eucalyptol inhibits the reaction [Lipopolysaccharides results in increased positive regulation of NF-kappaB transcription factor activity], in Neuroglia, Cell Line, Tumor (PMID 23872422)
- Eucalyptol inhibits the reaction [Lipopolysaccharides results in increased positive regulation of NF-kappaB transcription factor activity], in HeLa Cells (PMID 23872422)
- gingerenone A inhibits the reaction [Lipopolysaccharides results in increased positive regulation of NF-kappaB transcription factor activity], in Human Umbilical Vein Endothelial Cells (PMID 28513976)
- GPR173 promotes the reaction [SMIM20 protein modified form inhibits the reaction [Lipopolysaccharides results in increased positive regulation of NF-kappaB transcription factor activity]], in Dental Pulp, Cells, Cultured (PMID 32017913)
- Lipopolysaccharides affects positive regulation of NF-kappaB transcription factor activity, in Granulocytes, Cells, Cultured (PMID 24028651)
